Type: synthetic organic

Targets:
- mGlu1 receptor [Grm1] (allosteric modulator, negative; pKi 9.2; rat; PMID 20494576)
- mGlu1 receptor [GRM1] (allosteric modulator, negative; pIC50 8.0; human; PMID 20494576)

Ligand: [11C]MMTP